COL8A1: pathway-derived functional interactions
Reactome functional interaction network. Organism: Homo sapiens.

- COL8A1 acts on [catalysis, same complex] FYN.
- COL8A1 is acted on by [catalysis, same complex, shared input] PTK2, PTK2B.
- COL8A1 is acted on by [catalysis] CRTAP, P3H1, PPIB.
- COL8A1 is functionally linked, without direction, to [same complex, shared input] ACTB, ACTBL2, ACTG1, ACTN1, ACTN2, ACTN4, CAV1, COL8A2, DMBT1, FLNA, FLNB, ITGA1, ITGA10, ITGA11, ITGA2, ITGA2B, ITGA3, ITGA4, ITGA5, ITGA6, ITGA7, ITGA8, ITGA9, ITGAD, ITGAE, ITGAL, ITGAM, ITGAV, ITGAX, ITGB1, ITGB2, ITGB4, ITGB5, ITGB6, ITGB7, ITGB8, ITGBL1, SERPINH1, VCL.
- COL8A1 is functionally linked, without direction, to [same complex] FN1, LAMA1, LAMA2, LAMA3, LAMA4, LAMA5, LAMB1, LAMB2, LAMB3, LAMB4, LAMC1, LAMC2, LAMC3, NTN4.
- COL8A1 is functionally linked, without direction, to [shared input] LIMS1, PARVA, PARVB.